RPT1 (SGD:S000001628)
GO-CAM causal activity model. Organism: Saccharomyces cerevisiae S288C.

Annotated activities:
- RPT1 has ATP hydrolysis activity [PMID 7754704]
- RPT1 acts in proteasome regulatory particle assembly [PMID 19412160]
- RPT1 acts in positive regulation of RNA polymerase II transcription preinitiation complex assembly [PMID 19843524]
- RPT1 acts in positive regulation of protein catabolic process [PMID 15135049]
- RPT1 acts in ubiquitin-dependent protein catabolic process [PMID 15135049]
- RPT1 has ubiquitin protein ligase binding; input UBR1 [PMID 10688918]
Other statements:
- RPT1 (part of proteasome regulatory particle, base subcomplex) [PMID 9741626]